Tetradecanoylphorbol Acetate
Macaca mulatta, Comparative Toxicogenomics Database, MeSH D013755

Tetradecanoylphorbol Acetate results in decreased expression of protein:
- CYP17A1 (PMID 15666819)

Interactions in context:
- Tetradecanoylphorbol Acetate inhibits the reaction [Colforsin results in increased expression of CYP17A1 protein] (PMID 15666819)
- [Tetradecanoylphorbol Acetate co-treated with Ionomycin] results in increased expression of IFNG mRNA (PMID 28529118)
- [Dermatophagoides pteronyssinus antigen p 1 co-treated with Dermatophagoides pteronyssinus antigen p 2] promotes the reaction [[Tetradecanoylphorbol Acetate co-treated with Ionomycin] results in increased expression of IL4 mRNA] (PMID 28529118)
- [Tetradecanoylphorbol Acetate co-treated with Ionomycin] results in increased expression of IL4 mRNA (PMID 28529118)
- Dronabinol inhibits the reaction [[Tetradecanoylphorbol Acetate co-treated with Ionomycin] results in increased expression of IRAK1 protein] (PMID 26937033)
- [Tetradecanoylphorbol Acetate co-treated with Ionomycin] results in increased expression of IRAK1 protein (PMID 26937033)
- Dronabinol inhibits the reaction [[Tetradecanoylphorbol Acetate co-treated with Ionomycin] results in decreased expression of MIR150 mRNA] (PMID 26937033)
- [Tetradecanoylphorbol Acetate co-treated with Ionomycin] results in decreased expression of MIR150 mRNA (PMID 26937033)

Effects on cell and tissue processes:
- Dronabinol inhibits the reaction [[Tetradecanoylphorbol Acetate co-treated with Ionomycin] results in increased positive regulation of T cell activation], in CD8-Positive T-Lymphocytes (PMID 26937033)
- [Tetradecanoylphorbol Acetate co-treated with Ionomycin] results in increased positive regulation of T cell activation, in CD8-Positive T-Lymphocytes (PMID 26937033)
